Compound: Butirosin A
KEGG compound C17585

[Properties]
Formula: C21H41N5O12
Exact mass: 555.2752
Mol weight: 555.58

[Reactions]
Butirosin B <=> Butirosin A (R08911)

[Pathways]
Neomycin, kanamycin and gentamicin biosynthesis (map00524)
Biosynthesis of secondary metabolites (map01110)

[Classification]
Compounds with biological roles > Antibiotics > Aminoglycosides > 2-Deoxystreptamines

[Cross-references]
CAS: 34291-02-6
PubChem: 96023930
PDB-CCD: B31[PDBj]
NIKKAJI: J87.141I
